Reaction: N-acetyl-D-glucosamine 1-phosphate 1,6-phosphomutase
KEGG reaction R08193

Equation:
N-Acetyl-D-glucosamine 6-phosphate <=> N-Acetyl-alpha-D-glucosamine 1-phosphate

Compounds:
* N-Acetyl-D-glucosamine 6-phosphate (C00357, C8H16NO9P)
* N-Acetyl-alpha-D-glucosamine 1-phosphate (C04501, C8H16NO9P)

Substrate-product pairs:
* N-Acetyl-D-glucosamine 6-phosphate / N-Acetyl-alpha-D-glucosamine 1-phosphate (RC00408)

Pathways:
* Amino sugar and nucleotide sugar metabolism (map00520)
* Metabolic pathways (map01100)
* Biosynthesis of nucleotide sugars (map01250)

Modules:
* UDP-GlcNAc biosynthesis, eukaryotes, Fru-6P => UDP-GlcNAc (M00892)
* UDP-GlcNAc biosynthesis, GlcNAc => UDP-GlcNAc (M01003)

Enzymes:
* phosphoacetylglucosamine mutase (EC 5.4.2.3)

Orthologs:
* phosphoacetylglucosamine mutase (PGM3, K01836): human PGM3; budding yeast PCM1; Arabidopsis DRT101

Comment:
* intermediate (see)

Cross-references:
* RHEA: 23807
